sprtn (ZFIN:ZDB-GENE-170317-1)
GO-CAM causal activity model. Organism: Danio rerio.

Annotated activities:
- sprtn acts causally upstream of or within DNA damage response [mutant phenotype: PMID 25261934]